Organism: Homo sapiens
Source: HGNC, mainclass

Members (7):
- YIPF1, YIPF2, YIPF3, YIPF4, YIPF5, YIPF6, YIPF7

Category: Yip1 domain containing